Protoheme biosynthesis in Escherichia coli O45:K1 (strain S88 / ExPEC)

Class: Porphyrin-containing compound metabolism

Sub-pathway: protoheme from protoporphyrin-IX
Step 1 of 1: Ferrochelatase, gene hemH (ECS88_0472), UniProt B7MDZ7, EC 4.98.1.1
  heme b + 2 H(+) = protoporphyrin IX + Fe(2+) [RHEA:22584]
  Location: Cytoplasm
  Function: Catalyzes the ferrous insertion into protoporphyrin IX.
  Evidence for the pathway: by sequence model
